Ortholog: serine protease Do
KEGG ortholog K04771
Symbol: degP, htrA
EC: 3.4.21.107

Pathways
* Cationic antimicrobial peptide (CAMP) resistance (map01503)
* Two-component system (map02020)

Functional classification
* KEGG Orthology (KO) > Brite Hierarchies > Protein families: metabolism > Peptidases and inhibitors
* KEGG Orthology (KO) > Brite Hierarchies > Protein families: genetic information processing > Chaperones and folding catalysts
* Enzymes > 3. Hydrolases > 3.4  Acting on peptide bonds (peptidases) > 3.4.21  Serine endopeptidases > 3.4.21.107  peptidase Do
* Peptidases and inhibitors > Serine peptidases > Family S1: chymotrypsin family
* Chaperones and folding catalysts > Other chaperones and cochaperones > DegP / HtrA

Genes in model organisms
* Escherichia coli K-12 MG1655: degP
* Bacillus subtilis subsp. subtilis 168: htrA, htrB
* Mycobacterium tuberculosis H37Rv: htrA
* Pseudomonas aeruginosa PAO1: mucD

Cross-references
* COG: COG0265

References
* Krojer T et al. Structural basis for the regulated protease and chaperone function of DegP. Nature 453:885-90 (2008) doi:10.1038/nature07004
